MNXR134516: galactitol-1-phosphate:NAD+ oxidoreductase

Reaction: NADH (MNXM10) + L-tagatofuranose 6-phosphate (MNXM735495) = H(+) (MNXM1) + galactitol 1-phosphate (MNXM731248) + NAD(+) (MNXM8)
Mass and charge balanced.
Compounds:
- NADH (MNXM10; chebi:57945), C21H27N7O14P2, charge -2, SMILES NC(=O)C1=CN([C@@H]2O[C@H](COP(=O)([O-])OP(=O)([O-])OC[C@H]3O[C@@H](N4C=NC5=C4N=CN=C5N)[C@H](O)[C@@H]3O)[C@@H](O)[C@H]2O)C=CC1
- L-tagatofuranose 6-phosphate (MNXM735495; chebi:6307), C6H13O9P, charge 0, SMILES O=P(O)(O)OC[C@@H]1OC(O)(CO)[C@H](O)[C@@H]1O
- H(+) (MNXM1; mnx:PROTON), H, charge 1, SMILES [H+]
- galactitol 1-phosphate (MNXM731248; chebi:60083), C6H13O9P, charge -2, SMILES O=P([O-])([O-])OC[C@H](O)[C@@H](O)[C@@H](O)[C@H](O)CO
- NAD(+) (MNXM8; chebi:57540), C21H26N7O14P2, charge -1, SMILES NC(=O)C1=CC=C[N+]([C@@H]2O[C@H](COP(=O)([O-])OP(=O)([O-])OC[C@H]3O[C@@H](N4C=NC5=C4N=CN=C5N)[C@H](O)[C@@H]3O)[C@@H](O)[C@H]2O)=C1
EC numbers: 1.1.1.251 (galactitol-1-phosphate 5-dehydrogenase)

The same reaction in each source database:
- ModelSEED rxn03489 (galactitol-1-phosphate:NAD+ oxidoreductase; R05147; galactitol-1-phosphate 5-dehydrogenase): NAD + Galactitol 1-phosphate = NADH + H+ + L-Tagatose 6-phosphate
